MNXR173400: R06012

Reaction: a ganglioside GA2 (d18:1(4E)) + N-acetyl-beta-neuraminate = GM2 + H2O
Not balanced or not checked.
EC numbers: 3.2.1.18 (exo-alpha-sialidase)

The same reaction in each source database:
- ModelSEED rxn15486 (R06012): H2O + GM2 = GA2 + N-Acetyl-beta-neuraminate
